Target: GCNT4
Organism: Homo sapiens
Identifier: Q9P109
Protein name: Beta-1,3-galactosyl-O-glycosyl-glycoprotein beta-1,6-N-acetylglucosaminyltransferase 4

Regulation collected from pathway and interaction resources:
- GATA3 (Trans-acting T-cell-specific transcription factor GATA-3) induces transcription of GCNT4 [DoRothEA-A, HTRI, HTRIdb, PAZAR, DoRothEA confidence A; PMID 19559773]

Intercellular roles and location: intracellular, transmembrane